Reaction: CoA (MNXM727276) + a plasmenylethanolamine (MNXM728259) = an acyl-CoA (MNXM729253) + lysophosphatidylethanolamine P-20:0 (MNXM730296)
Not balanced or not checked.
Compounds:
- CoA (MNXM727276; chebi:57287), C21H32N7O16P3S, charge -4, SMILES CC(C)(COP(=O)([O-])OP(=O)([O-])OC[C@H]1O[C@@H](N2C=NC3=C2N=CN=C3N)[C@H](O)[C@@H]1OP(=O)([O-])[O-])[C@@H](O)C(=O)NCCC(=O)NCCS
- a plasmenylethanolamine (MNXM728259; metacycM:Alkyl-enyl-acyl-gly-P-EtOH-amines), C8H14NO7P*2, charge 0, SMILES [*]/C=C/OC[C@H](COP(=O)([O-])OCC[NH3+])OC([*])=O
- an acyl-CoA (MNXM729253; metacycM:ACYL-COA), C22H31N7O17P3S*, charge -4, SMILES [*]C(=O)SCCNC(=O)CCNC(=O)[C@H](O)C(C)(C)COP(=O)([O-])OP(=O)([O-])OC[C@H]1O[C@@H](N2C=NC3=C2N=CN=C3N)[C@H](O)[C@@H]1OP(=O)([O-])[O-]
- lysophosphatidylethanolamine P-20:0 (MNXM730296; chebi:138551), C7H15NO6P*, charge 0, SMILES [*]/C=C/OC[C@@H](O)COP(=O)(O)OCCN

The same reaction in each source database:
- MetaCyc: an acyl-CoA + a 1-O-(alk-1-enyl)-sn-glycero-3-phosphoethanolamine => a plasmenylethanolamine + coenzyme A

Names: 1-alkenylglycerophosphoethanolamine O-acyltransferase
EC numbers: 2.3.1.121 (1-alkenylglycerophosphoethanolamine O-acyltransferase)
Source identifiers: MetaCyc 2.3.1.121-RXN
MetaNetX MNXR148717
